Organism: Thermotogales
Source: RegPrecise 3
Regulator type: Transcription factor
Regulation mode: repressor
Genomes: Thermotoga sp. RQ2 (4 genes); Thermotoga maritima MSB8 (4 genes); Thermotoga neapolitana DSM 4359 (1 genes); Fervidobacterium nodosum Rt17-B1 (4 genes); Thermotoga petrophila RKU-1 (4 genes); Thermosipho melanesiensis BI429 (5 genes); Thermotoga lettingae TMO (3 genes); Thermosipho africanus TCF52B (1 genes); Thermotoga naphthophila RKU-10 (4 genes)
Most common sites: GTGTAATAGTATAATATTACAG, gTGTAATAgTAcAATATTACAG, CTGTAATAGTACAATATTACAG, CTGTAATAGTATAATATTACAG, CTGTAATGTTGTAGTATTACAG, CTGTAATATTATAATATTACAG

Regulated gene orthologs, most conserved first:
- TM0766 (hypothetical regulator TM0766, GntR family): 9 of 9 genomes (TRQ2_0160, TM0766, CTN_1811, Fnod_0429, Tpet_0162, Tmel_1133, Tlet_1559, THA_1439, Tnap_0564)
- TM0765 (hypothetical ABC transporter, ATP-binding protein): 7 of 9 genomes (TRQ2_0161, TM0765, Fnod_0428, Tpet_0163, Tmel_1132, Tlet_1560, Tnap_0563)
- TM0764 (Hypothetical ABC transporter, permease protein): 7 of 9 genomes (TRQ2_0162, TM0764, Fnod_0427, Tpet_0164, Tmel_1131, Tlet_1561, Tnap_0562)
- TM0763 (protein of unknown function DUF74): 6 of 9 genomes (TRQ2_0163, TM0763, Fnod_0426, Tpet_0165, Tmel_1129, Tnap_0561)

Regulog: TM0766 - Thermotogales
Biological process: Hypothetical ABC transporter
Regulator family: GntR/Others
